MNXR106095: Resistance-Nodulation-Cell Division (RND)

Reaction: hydrogencarbonate (MNXM1094693) [side 1] + leukotriene C4 (MNXM1371560) [side 2] + glutathione (MNXM490899) [side 1] = hydrogencarbonate (MNXM1094693) [side 2] + leukotriene C4 (MNXM1371560) [side 1] + glutathione (MNXM490899) [side 2]
Mass and charge balanced. Transport between compartments.
Compounds:
- hydrogencarbonate (MNXM1094693; chebi:17544), CHO3, charge -1, SMILES [H]OC(=O)[O-]
- leukotriene C4 (MNXM1371560; chebi:57973), C30H45N3O9S, charge -2, SMILES CCCCC/C=C\C/C=C\C=C\C=C\[C@@H](SC[C@H](NC(=O)CC[C@H]([NH3+])C(=O)[O-])C(=O)NCC(=O)[O-])[C@@H](O)CCCC(=O)[O-]
- glutathione (MNXM490899; chebi:57925), C10H16N3O6S, charge -1, SMILES [NH3+][C@@H](CCC(=O)N[C@@H](CS)C(=O)NCC(=O)[O-])C(=O)[O-]
EC numbers: 2.A.60.1.5

The same reaction in each source database:
- BiGG r2198 (Resistance-Nodulation-Cell Division (RND)): Reduced glutathione [extracellular] + Bicarbonate [extracellular] + Leukotriene C4 ER [cytosol] = Reduced glutathione [cytosol] + Bicarbonate [cytosol] + Leukotriene C4 ER [extracellular]
- VMH r2198: Bicarbonate [cytosol] + Reduced glutathione [cytosol] + leukotriene C4(2-) [extracellular] => Bicarbonate [extracellular] + Reduced glutathione [extracellular] + leukotriene C4(2-) [cytosol]
